Eykaryo. plasma
Organism: Homo sapiens
Source: OPM, membrane

Members (47):
ABCB4, ANO10, AQP1, AQP10, AQP2, AQP4, AQP5, AQP7, BEST1, CHN2, CHRM5, CLDN4, CLDN9, CNRIP1, COLQ, CYBB, DBF4B, DNM1, DNM2, DYSF, F2, FXYD1, GRK1, IGLV2-11, KCNH5, MAN2B1, MMP3, NCSTN, NF1, NR0B1, PANX1, PLEKHA8, PTPRR, RS1, SDC2, SLC12A2, SLC12A3, SLC12A7, SLC28A3, SLC40A1, SLC6A11, SNCA, SYT1, SYT13, SYT17, SYT4, TMEM67